Organism: Homo sapiens
Assembly: Heterotrimer

Components:
1. VAMP1 (Vesicle-associated membrane protein 1, UniProt P23763), 1 copy
2. SNAP25 (Synaptosomal-associated protein 25, UniProt P60880), 1 copy
3. STX1B (Syntaxin-1B, UniProt P61266), 1 copy

Evidence: biological system reconstruction evidence based on paralogy evidence used in manual assertion (ECO:0005546)
References: PMID 37848589, PMID 29139159, PMID 20798282, PMID 26635000

Complex: SNARE complex STX1B-SNAP25-VAMP1
Complex Portal accession: CPX-26399
Also called: Syntaxin-1B-SNAP25-Synaptobrevin-1 complex

SNARE complex required for fusion of synaptic vesicles enabling Ca2+-dependent neurotransmitter release at presynaptic terminals, specifically regulation of basal extracellular dopamine levels. Mediates membrane fusion through the spontaneous assembly of four complementary SNARE (soluble N-ethylmaleimide-sensitive factor attachment protein receptors) motifs. SNAREs bind to each other in-trans, that is, with SNAREs anchored in each apposed tethered membrane. The assembly process leads to a tight connection between the fusing membranes and initiates membrane fusion. STX1B and SNAP25 are anchored to the presynaptic membrane, whereas VAMP1 is located on the synaptic vesicle membrane.

Properties: When interacting sets of SNAREs are combined, the SNARE motifs spontaneously associate to form elongated coiled coils of four intertwined, parallel alpha-helices (a SNAREpin), with each helix being provided by a different SNARE motif. The centre of the bundle contains 16 stacked layers of interacting side chains. These layers are largely hydrophobic, except for a central 0 layer that contains three highly conserved glutamine (Q) residues and one highly conserved arginine (R) residue. SNARE motifs are classified into Qa-, Qb-, Qc- and R-SNAREs and the hetero-oligomeric SNARE complexes that drive membrane fusion require that each parallel four-helix bundles is invariant and contains one each of the Qa-, Qb-, Qc- and R-SNAREs. SNAP25 contains both a Qb- and Qc-SNARE motif.

Gene Ontology: synaptic vesicle membrane (GO:0030672); presynaptic membrane (GO:0042734); vesicle fusion (GO:0006906); neurotransmitter secretion (GO:0007269); synaptobrevin 2-SNAP-25-syntaxin-1a complex (GO:0070044)